Regulon: CJA_1242 regulon
Species: Alcanivorax borkumensis SK2
Database: RegPrecise 3
Regulator family: GntR/Others
Regulator locus tag: ABO_2508
Regulog: CJA_1242 - Oceanospirillales/Alteromonadales
Regulator type: Transcription factor
Size: 3 genes in 1 operons
Method: comparative genomics reconstruction; positions are relative to the first gene's start codon

Regulated operons:
Operon uahA-ABO_2507-CJA_1242
  Site: ACTTGTGTACAACC at -28 (score 4.3)
  uahA (ABO_2506): Allophanate hydrolase (EC 3.5.1.54)/urea amidolyase
  ABO_2507: hypothetical protein
  CJA_1242 (ABO_2508): Transcriptional regulator, GntR family
